SEPTIN2 (septin 2)
Signalling relations curated in SPIKE. Organism: Homo sapiens.

- Interacts with: SEPTIN11 (Y2H) [PMID 17145710]; PAK2 (Y2H) [PMID 17145710, 17353931]; IKBKE (Y2H) [PMID 17145710, 17353931]; SEPTIN7 (IP) [PMID 17353931]; PIK3R1 (IP) [PMID 17024187]; VHL (Y2H) [PMID 17145710]; SEPTIN9 (IP) [PMID 16189514]; HLA-B (Y2H) [PMID 17145710, 17353931]; SEPTIN8 (Y2H) [PMID 17145710, 17353931]; CSH1 (Y2H) [PMID 17145710]; ARF6 (Y2H) [PMID 17145710]; MCC (Y2H) [PMID 17145710]; SEPTIN6 (IP) [PMID 16189514]; DAZAP2 (IP) [PMID 16189514, 16713569]